NAD(+) biosynthesis in Acinetobacter baumannii (strain AYE)

Class: Cofactor biosynthesis

Sub-pathway: iminoaspartate from L-aspartate (dehydrogenase route)
Step 1 of 1: L-aspartate dehydrogenase, gene nadX (ABAYE2838), UniProt B0V9I9, EC 1.4.1.21
  L-aspartate + NADP(+) + H2O = oxaloacetate + NH4(+) + NADPH + H(+) [RHEA:11784]
  L-aspartate + NAD(+) + H2O = oxaloacetate + NH4(+) + NADH + H(+) [RHEA:11788]
  Function: Specifically catalyzes the NAD or NADP-dependent dehydrogenation of L-aspartate to iminoaspartate.
  Evidence for the pathway: by sequence model
